MNXR160522: Phosphatidyl ethanolamine phospholipaseC(C16:0,C16:0)

Reaction: Diacylglycerol(plasmodium,C16:0,C16:0) + phosphoethanolamine = Phosphatidyl ethanolamine(plasmodium,C16:0,C16:0) + H2O
Not balanced or not checked.
Compounds:
- Diacylglycerol(plasmodium,C16:0,C16:0) (MNXM1092763; biggM:dag_pf_16_0_16_0)
- phosphoethanolamine (MNXM187; chebi:58190), C2H7NO4P, charge -1, SMILES [NH3+]CCOP(=O)([O-])[O-]
- Phosphatidyl ethanolamine(plasmodium,C16:0,C16:0) (MNXM1093922; biggM:pe_pf_16_0_16_0)
- H2O (WATER; mnx:WATER), H2O, charge 0, SMILES [H]O[H]

The same reaction in each source database:
- BiGG PEPLC_16_0_16_0 (Phosphatidyl ethanolamine phospholipaseC(C16:0,C16:0)): H+ + Ethanolamine phosphate C2H7NO4P + Diacylglycerol(plasmodium,C16:0,C16:0) = H2O H2O + Phosphatidyl ethanolamine(plasmodium,C16:0,C16:0)
